KIF2B (kinesin family member 2B)
Signalling relations curated in SPIKE. Organism: Homo sapiens.

Interacts with: STAU1 (Y2H) [PMID 17145710]